Increase, Cell death
Key event 1825, AOP-Wiki

Level of organisation: Cellular
Cell type: cell
Organ: organ
Component: process cell death (GO:0008219), object bone cell (CL:0001035), action increased
Component: process cell death (GO:0008219), object cell (GO:0005623), action increased
Upstream events: Decrease, Adenosine triphosphate pool; Inhibition, cytochrome oxidase; eya1 expression, inhibited; Activation of calpain signalling; Activation, caspases; Increased SARS-CoV-2 production; Increase, Inflammation; Increase, Oxidative Stress
Downstream events: Decrease, Growth; Increased, nasal lesions; altered, inner ear development; Parkinsonian motor deficits; Increased, secretion of proinflammatory mediators; Occurrence, renal proximal tubular necrosis; Altered Bone Cell Homeostasis; Increased, pulmonary edema; Loss of olfactory function
Taxa (evidence): zebrafish (high), human (high), rat (high), mouse (high)
Life stages: All life stages (high)
Sex: Unspecific (high)

Part of:
- Mitochondrial complex III antagonism leading to growth inhibition (2) (AOP 287, as key event)
- Mitochondrial ATP synthase antagonism leading to growth inhibition (2) (AOP 291, as key event)
- Cytochrome oxidase inhibition leading to increased nasal lesions (AOP 368, as key event)
- Dysregulated prolonged Toll Like Receptor 9 (TLR9) activation leading to Multi Organ Failure involving Acute Respiratory Distress Syndrome (ARDS) (AOP 377, as key event)
- GSK3beta inactivation leading to increased mortality via defects in developing inner ear (AOP 410, as key event)
- Aryl hydrocarbon receptor activation leading to impaired lung function through AHR-ARNT toxicity pathway (AOP 418, as key event)
- Calcium overload in dopaminergic neurons of the substantia nigra leading to parkinsonian motor deficits (AOP 464, as key event)
- Binding of SARS-CoV-2 to ACE2 leads to hyperinflammation (via cell death) (AOP 468, as key event)
- DNA adduct formation leading to kidney failure (AOP 472, as key event)
- Deposition of energy leading to occurrence of bone loss (AOP 482, as key event)
- Inhibition, cytochrome oxidase leads to Increased, pulmonary edema (AOP 573, as key event)
- Inhibition, cytochrome oxidase leads to Loss of olfactory function (AOP 574, as key event)

How it works:
Cell death is part of normal development and maturation cycle, and is the component of many response patterns of living tissues to xenobiotic agents (i.e.. microorganisms and chemicals) and to endogenous modulations, such as inflammation and disturbed blood supply (Kanduc et al., 2002). Many physiological processes require cell death for their function (e.g.., embryonal development and immune selection of B and T cells) (Bertheloot et al., 2021). Defects in cells that result in their inappropriate survival or untimely death can negatively impact development or contribute to a variety of human pathologies, including cancer, AIDS, autoimmune disorders, and chronic infection. Cell death may also occur following exposure to environmental toxins or cytotoxic chemicals. Although this is often harmful, it can be beneficial in some cases, such as in the treatment of cancer (Crowley et al., 2016).
Cell death can be divided into: programmed cell death (cell death as a normal component of development) and non-programmed cell death (uncontrolled death of the cell). Although this simplistic view has blurred the intricate mechanisms separating these forms of cell death, studies have and will uncover new effectors, cell death pathways and reveal a more complex and intertwined landscape of processes involving cell death (Bertheloot et al., 2021).
Programmed cell death: is a form of cell death in which the dying cell plays an active part in its own demise (Cotter & Al-Rubeai, 1995).
Apoptosis At a morphological level, it is characterized by cell shrinkage rather than the swelling seen in necrotic cell death. It is characterized by a number of characteristic morphological changes in the structure of the cell, together with a number of enzyme‐dependent biochemical processes. The result of it being the clearance of cells from the body, with minimal damage to surrounding tissues. An essential feature of apoptosis is the release of cytochrome c from mitochondria, regulated by a balance between proapoptotic and antiapoptotic proteins of the BCL-2 family, initiator caspases (caspase-8, -9 and -10) and effector caspases (caspase-3, -6 and -7). Apoptosis culminates in the breakdown of the nuclear membrane by caspase-6, the cleavage of many intracellular proteins (e.g., PARP and lamin), membrane blebbing, and the breakdown of genomic DNA into nucleosomal structures (Bertheloot et al., 2021). Mechanistically, two main pathways contribute to the caspase activation cascade downstream of mitochondrial cytochrome c release:
-
Intrinsic pathway is triggered by dysregulation of or imbalance in intracellular homeostasis by toxic agents or DNA damage. It is characterized by mitochondrial outer membrane permeabilization (MOMP), which results in the release of cytochrome c into the cytosol.
-
Extrinsic pathway is initiated by activation of cell surface death receptors. Proapoptotic death receptors include TNFR1/2, Fas and the TNF-related apoptosis-inducing ligand (TRAIL) receptors DR4 and DR5.
Other pathways of programmed cell death are called »non-apoptotic programmed cell-death« or »caspase-independent programmed cell-death« (Blank & Shiloh, 2007).
Necroptosis: This type of regulated cell death, occurs following the activation of the tumour necrosis receptor (TNFR1) by TNFα. Activation of other cellular receptors triggers necroptosis. These receptors include death receptors (i.e., Fas/FasL), Toll-like receptors (TLR4 and TLR3) and cytosolic nucleic acid sensors such as RIG-I and STING, which induce type I interferon (IFN-I) and TNFα production and thus promote necroptosis in an autocrine feedback loop. Most of these pathways trigger NFκB- dependent proinflammatory and prosurvival signals.
Pyroptosis is a type of cell death culminating in the loss of plasma membrane integrity and induced by activation of so-called inflammasome sensors. These include the Nod-like receptor (NLR) family, the DNA receptor Absent in Melanoma 2 (AIM2) and the Pyrin receptor.
Autophagy: is a process where cellular components such as macro proteins or even whole organelles are sequestered into lysosomes for degradation (Mizushima et al., 2008; Shintani & Klionsky, 2004). The lysosomes are then able to digest these substrates, the components of which can either be recycled to create new cellular structures and/or organelles or alternatively can be further processed and used as a source of energy (D’Arcy, 2019).
Anoikis is apoptosis induced by loss of attachment to substrate or to other cells (anoikis). Anoikis overlaps with apoptosis in molecular terms, but is classified as a separate entity because of its specific form of induction (Blank & Shiloh, 2007). Induction of anoikis occurs when cells lose attachment to ECM, or adhere to an inappropriate type of ECM, the latter being the more relevant in vivo (Gilmore, 2005).
Cornification: is programmed cell death of keratinocytes. Cell death in the context of cornification involves distinct enzyme classes such as transglutaminases, proteases, DNases and others (Eckhart et al., 2013).
Non-programmed cell death: occurs accidentally in an unplanned manner.
Necrosis is generally characterized to be the uncontrolled death of the cell, usually following a severe insult, resulting in the spillage of the contents of the cell into surrounding tissues and subsequent damage thereof (D’Arcy, 2019).

How it is measured or detected:
Assays for Quantitating Cell Death:
-
Cell death can be measured by staining a sample of cells with trypan blue, assay is described in protocol: Measuring Cell Death by Trypan Blue Uptake and Light Microscopy (Crowley, Marfell, Christensen, et al., 2015d). Or with propidium Iodide, assay is described in protocol: Measuring Cell Death by Propidium Iodide (PI) Uptake and Flow Cytometry (Crowley & Waterhouse, 2015a)
-
TUNEL technique: in situ terminal deoxynucleotidyl transferase (TdT)-mediated dUTP nick-end labelling can be used to detect apoptotic cells (Bever & Fekete, 1999; Uribe et al., 2013).
Assays for Quantitating Cell Survival
Colony-forming assay can be used to define the number of cells in a population that are capable of proliferating and forming large groups of cells. Described in Protocol: Measuring Survival of Adherent Cells with the Colony-Forming Assay (Crowley, Christensen, & Waterhouse, 2015c); Measuring Survival of Hematopoietic Cancer Cells with the Colony-Forming Assay in Soft Agar (Crowley & Waterhouse, 2015b).
ASSAYS TO DISTINGUISH APOPTOSIS FROM NECROSIS AND OTHER DEATH MODALITIES
Detecting Nuclear Condensation: The nucleus is generally round in healthy cells but fragmented in apoptotic cells. Dyes such as Giemsa or hematoxylin, which are purple in colour and therefore easily viewed using light microscopy, are commonly used to stain the nucleus. Other features of apoptosis and necrosis, such as plasma membrane blebbing or rupture, can be identified by staining the cytoplasm with eosin. Eosin is pinkish in colour and can also be viewed using light microscopy. Hematoxylin and eosin are, therefore, commonly used together to stain cells. Assay is described in Protocol: Morphological Analysis of Cell Death by Cytospinning Followed by Rapid Staining (Crowley, Marfell, & Waterhouse, 2015c); Analyzing Cell Death by Nuclear Staining with Hoechst 33342 (Crowley, Marfell, & Waterhouse, 2015a).
Detection of DNA Fragmentation: Apoptotic cells with fragmented DNA can be identified and distinguished from live cells by staining with Propidium Iodide (PI) and measuring DNA content by flow cytometry. This assay is described in Protocol: Measuring the DNA Content of Cells in Apoptosis and at Different Cell-Cycle Stages by Propidium Iodide Staining and Flow Cytometry (Crowley, Chojnowski, & Waterhouse, 2015a). TUNEL technique can also be used: in situ terminal deoxynucleotidyl transferase (TdT)-mediated dUTP nick-end labelling can be used to detect apoptotic cells (Bever & Fekete, 1999; Crowley, Marfell, & Waterhouse, 2015b; Uribe et al., 2013).
Detecting Phosphatidylserine Exposure: Apoptosis is also characterized by exposure of phosphatidylserine (PS) on the outside of apoptotic cells, which acts as a signal that triggers removal of the dying cell by phagocytosis. Annexin V, can selectively bind to PS to label apoptotic cells in which PS is exposed. Purified annexin V can be conjugated to various fluorochromes, which can then be visualized by fluorescence microscopy or detected by flow cytometry. This assay is described in protocol: Quantitation of Apoptosis and Necrosis by Annexin V Binding, Propidium Iodide Uptake, and Flow Cytometry (Crowley, Marfell, Scott, et al., 2015e).
Detecting Caspase Activity: antibodies that specifically recognize the cleaved fragments of caspases and their substrates can be used to specifically detect caspase activity in apoptotic cells by immunocytochemistry. Flow cytometry (using primary antibodies conjugated to fluorescent molecules, or by counter staining with fluorescently labelled antibodies against the primary antibody) can then be used to quantitate the number of apoptotic cells. This assay is described in protocol: Detecting Cleaved Caspase-3 in Apoptotic Cells by Flow Cytometry (Crowley & Waterhouse, 2015a).
Detecting Mitochondrial Damage: flow cytometry can be used to quantitate the number of cells that have reduced mitochondrial transmembrane potential, which is commonly associated with cytochrome c release during apoptosis. For this assay see protocol: Measuring Mitochondrial Transmembrane Potential by TMRE Staining (Crowley, Christensen, & Waterhouse, 2015b).
Listed below are common methods for detecting the KE, however there may be other comparable methods that are not listed.
Measures of apoptotic cytomorphological alterations:
Apoptotic cells exhibit electron dense nuclei, nuclear fragmentation, intact cell membrane up to the disintegration phase, disorganized cytoplasmic organelles, large clear vacuoles, blebs at cell surface, and apoptotic bodies, which can be visualized with various methods. (Elmore, 2007; Watanabe et al., 2002)
Method of Measurement | Reference | Description | OECD Approved Assay
Transmission electron microscopy (TEM) / Scanning electron microscopy (SEM)/ Fluorescence microscopy | Martinez, Reif, and Pappas, 2010; Watanabe et al., 2002 | TEM and SEM can image the cytomorphological alterations caused by apoptosis. | No
Stains: |
Hematoxylin with eosin | Elmore, 2007 | Hematoxylin stains nuclei blue and eosin stains the cytoplasm/extracellular matrix pink, allowing for the visualization of the cytomorphological alterations of cells. | No
Toluidine blue or methylene blue | Watanabe et al., 2002 | Toluidine blue stains cellular nuclei, and identifies malignant tissue, which has an increased DNA content and a higher nuclear-to-cytoplasmic ratio. Methylene blue stain applied to a healthy cell sample results in a colourless stain. This is due to the cell's enzymes, which reduce the methylene blue, thereby, reducing its colour. Methylene blue stain applied to a dead cell sample turns blue. | No
DAPI | Crowley, Marfell, and Waterhouse, 2016 | Binds strongly to adenine–thymine-rich regions in the DNA. DAPI can stain live and fixed cells. It passes less efficiently through the membrane in live cells. | Yes
Hoescht 33342 | Crowley, Marfell, and Waterhouse, 2016 | Binds to DNA in live and fixed cells, used to measure DNA condensation. | Yes
Acridine Orange (AO) | Watanabe et al., 2002 | Interacts with DNA/RNA through intercalation/electrostatic interaction, is able to penetrate cell membranes. Stains live cells green and dead cells red. | No
Nile blue sulphate | Watanabe et al., 2002 | Stains cell nuclei and lysosomes, indicating apoptotic bodies. | No
Neutral red | Watanabe et al., 2002 | Measures lysosomal membrane integrity | No
LysoTracker Red | Watanabe et al., 2002 | Measures phagolysosomal activity that occurs due to the engulfment of apoptotic bodies. | No
DNA damage/fragmentation assays:
Assay | Reference | Description | OECD Approved Assay
Terminal deoxynucleotidyl transferase-mediated dUTP nick end-labelling (TUNEL) assay | Kressel and Groscurth, 1994 | Apoptosis is detected with the TUNEL method to assay the endonuclease cleavage products by enzymatically end-labelling the DNA strand breaks. | Yes
Nicoletti Assay (SubG1 cell fragment measurement) | Nicoletti et al., 1991 | Measures DNA content in nuclei at the pre-G1 phase of the cell cycle (apoptotic nuclei have less DNA than nuclei in healthy cells). | No
Cell Death Detection ELISA kit | Parajuli, 2014 | Apoptotic nucleosomes are detected using the Cell Death Detection ELISA kit, which were calculated as absorbance subtraction at 405 nm and 490 nm. | No
Measurement of apoptotic markers through immunochemistry:
Method of Measurement | Reference | Description | OECD Approved Assay
Western blot / immunofluorescence microscopy / immunohistochemistry | Elmore 2007; Martinez, Reif, and Pappas, 2010; Parajuli et al, 2014 | Apoptosis can be detected with the expression of various apoptotic markers by western blotting using antibodies. Markers can include: cytosolic cytochrome-c; caspases 2, 3, 6, 7, 8, 9, 10; Bax; Bcl-2 (apoptosis inhibitor); BIRC2; BIRC3; GAPDH; PARP; CDK2; CDK4; cyclin D1; p53; p63; p73; cytokeratin-18 | No
Measures of altered caspase activity:
Method of Measurement | Reference | Description | OECD Approved Assay
Caspase-3 and caspase-9 activity is measured with the enzyme-catalyzed release of p-nitroanilide (pNA) and quantified at 405 nm | Wu, 2016 | Visualizes caspase-3 and caspase-9 activity | No
PhiPhiLux Assay | Watanabe et al., 2002 | The PhiPhiLux molecule becomes fluorescent once it is cleaved by caspase-3, indicating caspase activity. | No
Ferrocene reporter | Martinez, Reif, and Pappas, 2010 | An electrochemical method to detect apoptosis. Ferrocene is attached to a peptide. The peptide sequence is a caspase 3 cleavage site and the ferrocene acts as the electrochemical reporter. The more caspase cleavage that occurs, the more ferrocene molecules are cleaved, the stronger the signal. | No
Self-assembled monolayers for matrix assisted laser desorption ionization time-of-flight mass spectrometry (SAMDI-MS) assay | Martinez, Reif, and Pappas, 2010 | This assay detects caspase activity. | No
Measures of altered mitochondrial physiology:
Method of Measurement | Reference | Description | OECD Approved Assay
Laser scanning confocal microscopy (LSCM) | Watanabe et al., 2002 | LCSM can monitor many mitochondrial events following staining of cells, such as: mitochondrial permeability transition, depolarization of the inner mitochondrial membrane, which may be indicative of apoptosis. | No
Fluorescent, cationic, lipophilic mitochondrial dyes, such as: JC-1 dye, Rhodamine, DiOC6, Mitotracker red | Martinez, Reif, and Pappas, 2010; Sivandzade, Bhalerao, and Cucullo, 2019 | These mitochondrial dyes can indicate disintegration of the mitochondrial outer membrane’s electrochemical gradient, as different fluorescence is observed between healthy and apoptotic cells. In healthy cells the dye accumulates in aggregates, but in apoptotic cells missing the electrochemical membrane, the dye will spread out into the cytoplasm providing different fluorescent signals. | No
Other measures:
Method of measurement | Reference | Description | OECD Approved Assay
Apoptosis PCR microarray | Elmore, 2007 | A method to profile the gene expression of many apoptotic-related genes, for example: ligands, receptors, intracellular modulators, and transcription factors. | No
Fluorescence correlation spectroscopy (FCS) or dual-colour fluorescence cross-correlation spectroscopy (dcFCCS) | Martinez, Reif, and Pappas, 2010 | Used to measure protease activity. | No
Apoptosis is measured with Annexin V-FITC probes | Elmore, 2007; Wu et al., 2016 | A measure of apoptotic membrane alterations. Annexin-V detects externalized phosphatidylserine residues, a result of apoptosis. Can be conducted in conjunction with propidium iodide (PI) staining. The relative percentage of Annexin V-FITC-positive/PI-negative cells is analyzed by flow cytometry. | Yes

Taxonomic applicability:
The process of cell death is highly conserved within multi‐cellular organisms. (Lockshin & Zakeri, 2004).
Taxonomic applicability: Increased cell death is applicable to all animals. This includes vertebrates such as humans, mice and rats (Alberts et al., 2002).
Life stage applicability: There is sufficient data to show the KE is applicable across different on life stages.
Sex applicability: This key event is not sex specific (Forger and de Vries, 2010; Ortona Matarrese, and Malorni, 2014).
Evidence for perturbation by a stressor: Multiple studies show that cell death can be increased or disrupted by many types of stressors including ionizing radiation and altered gravity (Zhu et al., 2016).

References:
Alberts, B. et al. (2002), “Programmed Cell Death (Apoptosis)”, in Molecular Biology of the Cell. 4th edition, Garland Science, New York, https://www.ncbi.nlm.nih.gov/books/NBK26873/
Bertheloot, D., Latz, E., and B. S. Franklin (2021), “Necroptosis, pyroptosis and apoptosis: an intricate game of cell death”, Cellular & Molecular Immunology, 18, 1106–1121. https://doi.org/10.1038/s41423-020-00630-3
Bever, M. M., and D. M. Fekete (1999), “Ventromedial focus of cell death is absent during development of Xenopus and zebrafish inner ears”, Journal of Neurocytology, 28(10– 11), 781–793. https://doi.org/10.1023/a:1007005702187
Blank, M., and Y.Shiloh (2007), “Cell Cycle Programs for Cell Death: Apoptosis is Only One Way to Go”, Cell Cycle, 6(6), 686–695. https://doi.org/10.4161/cc.6.6.3990
Cotter, T. G., and M. Al-Rubeai (1995), “Cell death (apoptosis) in cell culture systems”, Trends in Biotechnology, 13(4), 150–155. https://doi.org/10.1016/S0167-7799(00)88926-X
Crowley, L. C., Chojnowski, G., and N. J Waterhouse (2015a), “Measuring the DNA content of cells in apoptosis and at different cell-cycle stages by propidium iodide staining and flow cytometry”, Cold Spring Harbor Protocols, 10, 905–910. https://doi.org/10.1101/pdb.prot087247
Crowley, L. C., Christensen, M. E., and N. J Waterhouse (2015b), “Measuring mitochondrial transmembrane potential by TMRE staining”, Cold Spring Harbor Protocols, 12, 1092–1096. https://doi.org/10.1101/pdb.prot087361
Crowley, L. C., Christensen, M. E., and N. J Waterhouse (2015c), “Measuring survival of adherent cells with the Colony-forming assay”, Cold Spring Harbor Protocols, 8, 721– 724. https://doi.org/10.1101/pdb.prot087171
Crowley, L. C. et al. (2015d), “Measuring cell death by trypan blue uptake and light microscopy”, Cold Spring Harbor Protocols, 7, 643–646. https://doi.org/10.1101/pdb.prot087155
Crowley, L. C. et al. (2016), “Dead cert: Measuring cell death”, Cold Spring Harbor Protocols, 2016(12), 1064–1072. https://doi.org/10.1101/pdb.top070318
Crowley, L. C. et al. (2015e), “Quantitation of apoptosis and necrosis by annexin V binding, propidium iodide uptake, and flow cytometry”, Cold Spring Harbor Protocols, 11, 953–957. https://doi.org/10.1101/pdb.prot087288
Crowley, L. C., Marfell, B. J., and N. J Waterhouse (2015a), “Analyzing cell death by nuclear staining with Hoechst 33342”, Cold Spring Harbor Protocols, 9, 778–781. https://doi.org/10.1101/pdb.prot087205
Crowley, L. C., Marfell, B. J., and N. J Waterhouse (2015b), “Detection of DNA fragmentation in apoptotic cells by TUNEL”, Cold Spring Harbor Protocols, 10, 900–905. https://doi.org/10.1101/pdb.prot087221
Crowley, L. C., Marfell, B. J., and N. J Waterhouse (2015c), “Morphological analysis of cell death by cytospinning followed by rapid staining”, Cold Spring Harbor Protocols, 9, 773–777. https://doi.org/10.1101/pdb.prot087197
Crowley, L. C. and N. J Waterhouse (2015a), “Detecting cleaved caspase-3 in apoptotic cells by flow cytometry”, Cold Spring Harbor Protocols, 11, 958–962. https://doi.org/10.1101/pdb.prot087312
Crowley, L. C. and N. J Waterhouse (2015b), “Measuring survival of hematopoietic cancer cells with the Colony-forming assay in soft agar”, Cold Spring Harbor Protocols, 8, 725. https://doi.org/10.1101/pdb.prot087189
D’Arcy, M. S. (2019), “Cell death: a review of the major forms of apoptosis, necrosis and autophagy”, Cell Biology International, 43(6), 582–592. https://doi.org/10.1002/cbin.11137
Eckhart, L. et al. (2013), “Cell death by cornification”, Biochimica et Biophysica Acta - Molecular Cell Research, 1833(12), 3471–3480. https://doi.org/10.1016/j.bbamcr.2013.06.010
Elmore, S. (2007), “Apoptosis: A Review of Programmed Cell Death”, Toxical Pathology, Vol. 35/4, SAGE, https://doi.org/10.1080/01926230701320337.
Forger, N. G. and G. J. de Vries (2010), “Cell death and sexual differentiation of behavior: worms, flies, and mammals”, Current opinion in neurobiology, Vol. 20/6, Elsevier, Amsterdam, https://doi.org/10.1016/j.conb.2010.09.006
Gilmore, A. P. (2005), “Anoikis”, Cell Death and Differentiation, 12, 1473–1477. https://doi.org/10.1038/sj.cdd.4401723
Kanduc, D. et al. (2002), “Cell death: apoptosis versus necrosis (review)”, International Journal of Oncology, 21(1), 165–170. https://doi.org/10.3892/ijo.21.1.165
Kressel, M. and P. Groscurth (1994), "Distinction of apoptotic and necrotic cell death by in situ labelling of fragmented DNA", Cell and tissue research, Vol. 278/3, Nature, https://doi.org/10.1007/BF00331373.
Lockshin, R. A., and Z. Zakeri (2004), “Apoptosis, autophagy, and more”, International Journal of Biochemistry and Cell Biology, 36(12), 2405–2419. https://doi.org/10.1016/j.biocel.2004.04.011
Martinez, M. M., R. D. Reif, and D. Pappas (2010), “Detection of apoptosis: A review of conventional and novel techniques”, Analytical Methods, Vol. 2/8, Royal Society of Chemistry, https://doi.org/10.1039/C0AY00247J
Mizushima, N. et al. (2008), “Autophagy fights disease through cellular self-digestion”, Nature, 451(7182), 1069–1075. https://doi.org/10.1038/nature06639
Nicoletti I. et al. (1991), “A rapid and simple method for measuring thymocyte apoptosis by propidium iodide staining and flow cytometry”, Journal of Immunological Methods, Vol. 139/2, Elsevier, Amsterdam, https://doi.org/10.1016/0022-1759(91)90198-O
Ortona, E., P. Matarrese, and W. Malorni (2014), “Taking into account the gender issue in cell death studies”, Cell Death & Disease, Vol. 5, Nature, https://doi.org/10.1038/cddis.2014.73.
Parajuli, K. R. et al. (2014), "Methoxyacetic acid suppresses prostate cancer cell growth by inducing growth arrest and apoptosis", American journal of clinical and experimental urology, Vol. 2/4, pp. 300-312.
Shintani, T., and D. J. Klionsky (2004), “Autophagy in health and disease: A double-edged sword”, Science, 306(5698), 990–995. https://doi.org/10.1126/science.1099993
Sivandzade, F., A. Bhalerao and L. Cucullo (2019), “Analysis of the Mitochondrial Membrane Potential Using Cationic JC-1 Dye as a Sensitive Fluorescent Probe”, Bio Protocol, Vol. 9/1, https://doi.org/10.21769/BioProtoc.3128.
Uribe, P. M. et al. (2013), “Aminoglycoside-Induced Hair Cell Death of Inner Ear Organs Causes Functional Deficits in Adult Zebrafish (Danio rerio)”, PLoS ONE, 8(3), 58755. https://doi.org/10.1371/journal.pone.0058755
Wade, M. G. et al. (2008), "Methoxyacetic acid-induced spermatocyte death is associated with histone hyperacetylation in rats", Biology of Reproduction, Vol. 78/5, Oxford University Press, Oxford, https://doi.org/10.1095/biolreprod.107.065151
Watanabe, M., et al. (2002), “The pros and cons of apoptosis assays for use in the study of cells, tissues, and organs”, Microscopy and microanalysis, Vol. 8/5, Cambridge University Press, Cambridge, https://doi.org/10.1017/S1431927602010346.
Wu, R. et al. (2016), "microRNA-497 induces apoptosis and suppressed proliferation via the Bcl-2/Bax-caspase9-caspase 3 pathway and cyclin D2 protein in HUVECs", PLoS One, Vol. 11/12, PLOS, San Francisco, https://doi.org/10.1371/journal.pone.0167052.
Zhu, M., et al. (2021), “Immunogenic Cell Death Induction by Ionizing Radiation”, Frontiers in Immunology, Vol. 12, https://doi.org/10.3389/FIMMU.2021.705361